A drug

Properties
* Formula: C2415H3715N663O743S17(C2H4O)n
* Type: Peptide
* Sequence: (Chain A) PSCPAPEFLG GPSVFLFPPK PKDTLMISRT PEVTCVVVDV SQEDPEVQFN WYVDGVEVHN AKTKPREEQF NSTYRVVSVL TVLHQDWLNG KEYKCKVSNK GLPSSIEKTI SKAKGQPREP QVYTLPPSQE EMTKNQVSLT CLVKGFYPSD IAVEWESNGQ PENNYKTTPP VLDSDGSFFL YSRLTVDKSR WQEGNVFSCS VMHEALHNHY TQKSLSLSLG K (Chain B) GEGTFTSDLS KQMEEEAVRL FIEWLKNGGP SSGAPPPS (Disulfide bridge: A3-A'3, A35-A95, A141-A199, A'35-A'95, A'141-A'199) (Covalent bridge: A1-B26)

Efficacy
* Antidiabetic, Glucagon-like peptide 1 (GLP-1) receptor agonist

Targets
* GLP1R

Pathways of the targets
* Neuroactive ligand-receptor interaction (hsa04080)
* Insulin secretion (hsa04911)

This drug is Efpeglenatide (USAN/INN).
KEGG drug D11947

Classification
* Target-based classification of drugs > G Protein-coupled receptors > Secretin receptor family > Glucagon > GLP1R

Comment
* Treatment of diabetes

Cross-references
* CAS: 1296200-77-5
